Sgpp2, sphingosine-1-phosphate phosphatase 2 (Rattus norvegicus)

Lipid-related gene in the LIPID MAPS Proteome Database (LMP013210). Gene ID 301543. UniProt F1LZ44.

Synonyms: RGD1565739;
Alternate names: sphingosine-1-phosphate phosphatase 2; sphingosine-1-phosphate phosphotase 2;
Map Location: 9q33
KEGG pathways: Sphingolipid metabolism
Reactome pathways: Metabolism; Metabolism of lipids and lipoproteins; Sphingolipid de novo biosynthesis; Sphingolipid metabolism
GO function: sphingosine-1-phosphate phosphatase activity (IEA)
GO process: sphingosine metabolic process (IEA)
GO component: endoplasmic reticulum (IEA); membrane (IEA)
Domains: Phosphatidic acid phosphatase type 2/haloperoxidase